violaxanthin, antheraxanthin and zeaxanthin interconversion

Organisms with evidence: Arabidopsis thaliana, Capsicum annuum, Lactuca sativa romaine, Nicotiana plumbaginifolia
Source: PlantCyc 17.0

Identifier: PWY-5945
Pathway class: C40 Carotenoid Biosynthesis; Metabolite Interconversion
Part of: superpathway of carotenoid biosynthesis in plants
Expected taxonomic range: Rhodophyta; Fungi; Cyanobacteriota; Chlorophyta; Viridiplantae
References: PMID 11779861, 15012246, 10205893

Summary:
General information: Carotenoids with cyclic ends are integral constituents of plants, algae and cyanobacteria photosynthetic reaction centers. Animals, including humans, cannot synthesize carotenoids, although they are an essential source of retinoids and vitamin A. These isoprenoids pigments are lipid-soluble and are involved in a variety of functions including: protection against photooxidative stress through energy-dissipation of excess light absorbed by the antenna pigments; light-harvest for photosynthesis; the prominent lutein, as well as zeaxanthin, are involved in the reduction of cataract and macular degeneration; others are exploited as coloring agents in flowers and fruits to attract pollinators (and in industry as food colorant) and agents of seed dispersal; finally they are precursors for the plant growth hormone abscisic acid and vitamin A (for a succinct review of the applications of carotenoids, see [PMID 15012246]). Carotenoids are C40 isoprenoids which consist of eight isoprene units and can be divided in two major groups: carotene and xanthophylls. Carotenes are linear or cyclized hydrocarbons such as lycopene, α-carotene and β-carotene. Xanthophylls are oxygenated derivatives (epoxy, keto or hydroxyl groups) of carotenes; for example: lutein, zeaxanthin. The carotenoid composition varies from species to species; the concentration and composition of xanthophylls are affected by light intensity and the accumulation of specific carotenoids in fruit and flower chromoplasts is a highly, developmentally regulated process [PMID 12232210, 8485401]. Important carotenoids variations are observed during fruit ripening (for review, see [PMID 10205893]). Higher plant chloroplasts typically accumulate lutein, β-carotene, violaxanthin and neoxanthin in the thylakoid membrane-bound photosystems [PMID 1885603]. β-Carotene is generally found in the reaction center where it plays a critical photoprotective role by quenching triplet chlorophyll and singlet oxygen, and can undergo rapid degradation during photooxidation. Adjacent to the reaction centers, in the core complex proteins, β-carotene and lutein can be found [PMID 1885603, 8444169]. Finally, the surrounding antenna complexes contain xanthophylls (lutein, violaxanthin and neoxanthin) [PMID 1885603, 8444169]. In the chromoplasts of ripening fruits and flower petals, and in the chloroplasts of senescing leaves, the carotenoids are found in membranes or in oil bodies or other structures within the stroma. This pathway: The epoxidation reaction of the xanthophyll cycle consists of the conversion of zeaxanthin to antheraxanthin and violaxanthin and is carried out by the zeaxanthin epoxidase. The isolated cDNA for this enzyme from tobacco was used to identify potential epoxidases of other plants. It has been demonstrated that in Arabidopsis plants defective in osmotic stress-regulated gene induction the LOS6/ABA1 gene encodes a zeaxanthin epoxidase that functions in ABA biosynthesis [PMID 11779861].

Steps:
1. antheraxanthin + L-ascorbate => zeaxanthin + dehydroascorbate + H2O (EC 1.10.99.3; RXN-7985)
   enzyme: antheraxanthin deepoxidase [Arabidopsis thaliana], encoded by AT1G08550; located in chloroplast thylakoid; evidence: PMID 10588066, 9668132. Note: Mutant analysis and subsequent cloning of the NPQ1 gene indicates the gene encodes a violaxanthin de-epoxidase.
   enzyme: antheraxanthin de-epoxidase [Lactuca sativa], encoded by VDE1; inhibited by L-dithiothreitol; located in chloroplast thylakoid; evidence: PMID 8742341, 8692813. Note: The enzyme has been purified from lettuce. The enzyme is located in the thylakoid lumen under neutral pH and remains inactive. Under high light the photosynthetic proton pump increases the acidity of the lumen and the enzyme becomes membrane bound and activated. The violaxanthin de-epoxidase enzyme activity specifically requires ascorbate as the reductant. The Km for ascorbate is 4.4 mM, and the Km for violaxanthin is 0.352 uM. The optimum pH is 5.2.
   follows step 2
2. zeaxanthin + 2 reduced ferredoxin [iron-sulfur] cluster + 2 H+ + dioxygen => antheraxanthin + 2 oxidized ferredoxin [iron-sulfur] cluster + H2O (EC 1.14.13.90; RXN-7978)
   enzyme: zeaxanthin epoxidase [Chlamydomonas reinhardtii], encoded by Cre02.g082550; evidence: PMID 12237386, 12671093. Note: NPQ2 was originally identified through a screen for mutants with altered nonphotochemical quenching. Its identity as a zeaxanthin epoxidase (ZEP) was confirmed when several npq2 mutant alleles were recovered in a suppressor screen and then, along with the original insertional mutation, were mapped to a locus encoding this enzyme. The JGI v.4.3 annotation of the genome included an incorrect (677-amino acid) version of the NPQ2 protein sequence. The corrected version of the gene and protein included in the JGI v.5.3 version of the genome describe a 763-amino-acid protein at Phytozome.
   enzyme: zeaxanthin epoxidase [Capsicum annuum], encoded by ABA2; evidence: PMID 8910532. Note: The pepper zeaxanthin epoxidase cDNA was expressed in E.coli and the enzyme activity was assayed subsequently. The recombinant protein did not directly accept NADPH for epoxidation of cyclohexenyl carotenoids, nor did it operate according to a peroxygenase-based mechanism. Instead, the reducing power of NADPH was transferred to the epoxidase via reduced ferredoxin as shown by reconstitution of epoxidase activity in the presence of NADPH, ferredoxin oxidoreductase, and ferredoxin.
   enzyme: zeaxanthin epoxidase [Arabidopsis thaliana], gene not recorded; located in chloroplast thylakoid; evidence: PMID 11779861, 11058750. Note: The epoxidation reaction of the xanthophyll cycle consists of the conversion of zeaxanthin to antheraxanthin and violaxanthin and is carried out by the zeaxanthin epoxidase. The isolated cDNA for this enzyme from tobacco was used to identify potential epoxidases of other plants. The cDNA of Arabidopsis thaliana (GenBank CAB41869) shows strong sequence homology to lipocalin proteins including the zeaxanthin epoxidase. It has been demonstrated that in Arabidopsis plants defective in osmotic stress-regulated gene induction the LOS6/ABA1 gene encodes a zeaxanthin epoxidase that functions in ABA biosynthesis.
   enzyme: zeaxanthin epoxidase [Nicotiana plumbaginifolia], encoded by ABA2; evidence: PMID 8665840. Note: Analysis of the aba2 mutant indicates the zeaxanthin epoxidase is impaired. Subsequent cDNA cloning of aba2 and expression in E.coli confirmed the zeaxanthin epoxidase enzyme activity of ABA2.
   enzyme: zeaxanthin epoxidase [Solanum lycopersicum], encoded by ZE
3. violaxanthin + L-ascorbate => antheraxanthin + dehydroascorbate + H2O (EC 1.10.99.3; RXN-7984)
   enzyme: violaxanthin de-epoxidase [Solanum lycopersicum], encoded by VDE. Note: A tomato (Lycopersicon esculentum) violaxanthin de-epoxidase gene (LeVDE) was isolated. The deduced amino acid A cDNA clone was isolated from tomato tissues. The overexpression of VDE increased the function of the xanthophyll cycle and alleviated photoinhibition of PSII and PSI in tomato during high light and chilling stress with low irradiance [PMID 19767125].
   enzyme: violaxanthin deepoxidase [Arabidopsis thaliana], encoded by AT1G08550; located in chloroplast thylakoid; evidence: PMID 10588066, 9668132. Note: Mutant analysis and subsequent cloning of the NPQ1 gene indicates the gene encodes a violaxanthin de-epoxidase.
   enzyme: violaxanthin de-epoxidase [Lactuca sativa], encoded by VDE1; inhibited by L-dithiothreitol; located in chloroplast thylakoid; evidence: PMID 8742341, 8692813. Note: The enzyme has been purified from lettuce. The enzyme is located in the thylakoid lumen under neutral pH and remains inactive. Under high light the photosynthetic proton pump increases the acidity of the lumen and the enzyme becomes membrane bound and activated. The violaxanthin de-epoxidase enzyme activity specifically requires ascorbate as the reductant. The Km for ascorbate is 4.4 mM, and the Km for violaxanthin is 0.352 uM. The optimum pH is 5.2.
   follows step 4
4. antheraxanthin + 2 reduced ferredoxin [iron-sulfur] cluster + 2 H+ + dioxygen => violaxanthin + 2 oxidized ferredoxin [iron-sulfur] cluster + H2O (EC 1.14.13.90; RXN-7979)
   enzyme: antheraxanthin epoxidase [Capsicum annuum], encoded by ABA2; evidence: PMID 8910532. Note: The pepper zeaxanthin epoxidase cDNA was expressed in E.coli and the enzyme activity was assayed subsequently. The recombinant protein did not directly accept NADPH for epoxidation of cyclohexenyl carotenoids, nor did it operate according to a peroxygenase-based mechanism. Instead, the reducing power of NADPH was transferred to the epoxidase via reduced ferredoxin as shown by reconstitution of epoxidase activity in the presence of NADPH, ferredoxin oxidoreductase, and ferredoxin.
   enzyme: antheraxanthin epoxidase [Arabidopsis thaliana], gene not recorded; located in chloroplast thylakoid; evidence: PMID 11779861, 11058750. Note: The epoxidation reaction of the xanthophyll cycle consists of the conversion of zeaxanthin to antheraxanthin and violaxanthin and is carried out by the zeaxanthin epoxidase. The isolated cDNA for this enzyme from tobacco was used to identify potential epoxidases of other plants. The cDNA of Arabidopsis thaliana (GenBank CAB41869) shows strong sequence homology to lipocalin proteins including the zeaxanthin epoxidase. It has been demonstrated that in Arabidopsis plants defective in osmotic stress-regulated gene induction the LOS6/ABA1 gene encodes a zeaxanthin epoxidase that functions in ABA biosynthesis.
   enzyme: antheraxanthin epoxidase [Nicotiana plumbaginifolia], encoded by ABA2; evidence: PMID 8665840. Note: Analysis of the aba2 mutant indicates the zeaxanthin epoxidase is impaired. Subsequent cDNA cloning of aba2 and expression in E.coli confirmed the zeaxanthin epoxidase enzyme activity of ABA2.
   follows step 2

Genes (6): AT1G08550, VDE1, Cre02.g082550, ABA2, ZE, VDE
